Organism: Homo sapiens
EC: 1.3.1.48
Location: Peroxisome
General function: Involved in zinc ion binding
Domains: ADH_zinc_N (PF00107), ADH_N (PF08240)

Associated metabolites:
Propyl alcohol; 1-Butanol; Isobutanol; 1-Pentanol; 1-Hexanol; Isopropyl alcohol; F1alpha

Gene Ontology:
Function: oxidoreductase activity; zinc ion binding; transition metal ion binding; ion binding; catalytic activity; binding; metal ion binding; cation binding
Process: oxidation reduction; metabolic process

References:
PMID 14702039, PMID 15489334

Protein: Zinc-binding alcohol dehydrogenase domain-containing protein 2 (gene ZADH2, UniProt Q8N4Q0, HMDBP03216, locus 18q22.3)